Ubiquitin Signaling in the NFKB Pathway
Ubiquitin Signaling in the NF-κB Pathway. Zhijian J. Chen. Nat Cell Biol. ;7(8):758-765. PMC1551980, F1

In the canonical pathway (left), stimulation of TNF receptors (TNFR), IL-1 receptors (IL-1R) or Toll-like receptors (TLR) with their cognate ligands activates TRAF proteins and subsequently the kinase TAK1, which phosphorylates and activates IKKβ. IKKβ then phosphorylates IκB resulting in its ubiquitination by the SCF-βTrCP ubiquitin ligase complex and subsequent degradation by the proteasome. The NF-κB dimer consisting of p50 and Rel-A can then enter the nucleus to regulate the expression of targets genes involved in inflammation, immunity and cell survival. In the non-canonical pathway, a subset of receptors belonging to the TNFR superfamily, such as the B cell receptor for BAFF (BAFF-R), activates the kinase NIK through an unknown mechanism. NIK then phosphorylates IKKα, which in turn phosphorylates the NF-κB precursor p100. p100 is subsequently polyubiquitinated and then processed to the mature subunit p52 by the proteasome. p52 and its binding partner Rel-B translocate to the nucleus to turn on genes that are important for the maturation of B cells.

Possible Homo sapiens genes, matched automatically to the figure's text: TRAF2, TRAF5, REL, RELB
